Complex: CCNB2-CDC2 complex
Species: Homo sapiens
Database: CORUM
Description: Cyclin-CDK complexes are involved in the regulation of many of the important transitions of the cell cycle, such as the decisions to enter mitosis and to begin DNA replication. Although the cytoplasmic retention signal region is outside the cyclin box, its sequence is well conserved in human cyclin B2, and is both necessary and sufficient to keep cyclin B2 in the cytoplasm.
Functions: cytoplasm; cell cycle
Cell line: HeLa cells; human proteins expressed in COS-7 cells
Purification: coimmunoprecipitation; fluorescence microscopy
Reference: PMID 8070405

Subunits (2):
- CDK1 (cyclin dependent kinase 1): Cyclin-dependent kinase 1
- CCNB2 (cyclin B2): G2/mitotic-specific cyclin-B2
